Phagocytosis and proteasome pathways
Identification of conserved and novel microRNAs in Porphyridium purpureum via deep sequencing and bioinformatics. Fan Gao, et al. BMC Genomics. 2016;17:612. PMC4981961, F6

KEGG pathway analysis of target genes. a The top 26 significant enriched pathways based on KEGG analysis. The x-axis shows 26 different enriched pathways target gene productions involved in. The y-axis shows the absolute value of lgq. As the pathways with p-value < 0.05 and q-value < 0.05, they were predicted as the most significant ones in P. purpureum. b The most significant enriched pathway for conserved miRNAs. c The most significant enriched pathway for novel miRNAs. In the pathway map, small boxes represent proteins or enzymes and red ones indicate the candidate target genes encoding them. The small circles represent metabolites. The arrows represent different metabolic pathways. The detailed introduction about the pathways can be seen online. The website of (B): http://www.genome.jp/kegg-bin/show_pathway?ko04666. The website of (C): http://www.kegg.jp/kegg-bin/show_pathway?mvn03050

Possible Homo sapiens genes, matched automatically to the figure's text: SELL, INA, LAT, VASP
